mRNA capping II

Source: MetaCyc pathway diagram

Identifier: PWY-7379

Processes:
1. H2O + a 5'-triphospho-purine-[mRNA] => phosphate + a 5'-diphospho-purine-[mRNA] + H+
   catalysed by: YPL228W; GTase [nucleus]
2. 2 H+ + a 5'-diphospho-purine-[mRNA] + GTP => a 5'-(5'-triphosphoguanosine)-purine-[mRNA] + diphosphate
   catalysed by: GTase [nucleus]; YGL130W (needs or is activated by Mg2+)
3. SAM + a 5'-(5'-triphosphoguanosine)-purine-[mRNA] => H+ + SAH + a 5'-(N7-methyl 5'-triphosphoguanosine)-(purine-ribonucleotide)-[mRNA]
   catalysed by: ABD1; hcm1p [nucleus]
4. a 5'-(N7-methyl 5'-triphosphoguanosine)-(purine-ribonucleotide)-[mRNA] + SAM => a 5'-(N7-methyl 5'-triphosphoguanosine)-(2'-O-methyl-purine-ribonucleotide)-[mRNA] + SAH + H+
   catalysed by: cap1 methyltransferase [intracellular] (needs or is activated by Mg2+ [intracellular])
5. SAM + a 5'-(N7-methyl 5'-triphosphoguanosine)-(2'-O-methyl-purine-ribonucleotide)-[mRNA] => H+ + SAH + a 5'-(N7-methyl 5'-triphosphoguanosine)-(2'-O-methyl-purine-ribonucleotide)-(2'-O-methyl-nucleotide)-[mRNA]
